Flavonoid biosynthesis in Dianthus caryophyllus (Carnation) (Clove pink)

Class: Secondary metabolite biosynthesis

Member: Chalcone--flavanone isomerase, gene CHI, UniProt Q43754, EC 5.5.1.6
  a chalcone = a flavanone.
  Function: Catalyzes the intramolecular cyclization of bicyclic chalcones into tricyclic (S)-flavanones. Responsible for the isomerization of 4,2',4',6'-tetrahydroxychalcone (also termed chalcone) into naringenin (By similarity).
Member: Chalcone synthase, gene CHS, UniProt P48389, EC 2.3.1.74
  (E)-4-coumaroyl-CoA + 3 malonyl-CoA + 3 H(+) = 2',4,4',6'-tetrahydroxychalcone + 3 CO2 + 4 CoA [RHEA:11128]
Member: Naringenin,2-oxoglutarate 3-dioxygenase, gene FHT, UniProt Q05964, EC 1.14.11.9
  a (2S)-flavan-4-one + 2-oxoglutarate + O2 = a (2R,3R)-dihydroflavonol + succinate + CO2 [RHEA:18621]
  Cofactors: Fe(2+), L-ascorbate
  Function: Catalyzes the 3-beta-hydroxylation of 2S-flavanones to 2R,3R-dihydroflavonols which are intermediates in the biosynthesis of flavonols, anthocyanidins, catechins and proanthocyanidins in plants.
